An enzyme

This enzyme is Transferred to 1.7.1.1.
EC 1.6.6.1
Class: Oxidoreductases > Acting on NADH or NADPH > With a nitrogenous group as acceptor

## Comment
Transferred entry: nitrate reductase (NADH). Now EC 1.7.1.1, nitrate reductase (NADH)

## History
EC 1.6.6.1 created 1961, deleted 2002
